A compound

## Properties
- Formula: C42H83NO7P
- Exact mass: 744.5907
- Mol weight: 745.0847

## Classification
- Lipids > GP  Glycerophospholipids > GP16 Glycerophosphonocholines > GP1601 Diacylglycerophosphonocholines

Name of this compound: 1-Hexadecanoyl-2-(9Z-octadecenoyl)-sn-glycero-3-phosphonocholine
KEGG compound C13876

## Cross-references
- PubChem: 854121
- ChEBI: 34084
- 3DMET: B05663
- NIKKAJI: J2.787.069D
